One subsystem of OptFlux repository model iCAC490, a genome-scale metabolic model of Clostridium acetobutylicum ATCC 824: 1 reaction and 1 gene.

1. UDP-glucose:alpha-D-galactose-1-phosphate uridylyltransferase, EC 2.7.7.12
   UDP-glucose + alpha-D-Galactose 1-phosphate <-> UDP-D-galactose + D-Glucose 1-phosphate  (cytoplasm)
   Genes: CAC2844|CAC2961

Subsystem: Galactose metabolism|amino sugar and nucleotide sugar metabolism|galactose metabolism